iE2348C_1286: Transport; Inner Membrane
Organism: Escherichia coli O127:H6 str. E2348/69
9 reactions and 1 gene.

1. Cyanate transport via proton symport (periplasm) (CYNTt2pp)
   Cyanate [periplasm] + H+ [periplasm] => Cyanate [cytosol] + H+ [cytosol]

2. S-methylmethionine permease (periplasm) (MMETt2pp)
   H+ [periplasm] + S-Methyl-L-methionine [periplasm] => H+ [cytosol] + S-Methyl-L-methionine [cytosol]

3. 5-Dehydro-D-gluconate transport via proton symport, reversible (periplasm) (5DGLCNt2rpp)
   5-Dehydro-D-gluconate [periplasm] + H+ [periplasm] <=> 5-Dehydro-D-gluconate [cytosol] + H+ [cytosol]

4. L-idonate transport via proton symport, reversible (periplasm) (IDONt2rpp), EC 3.6.3
   H+ [periplasm] + L-Idonate [periplasm] <=> H+ [cytosol] + L-Idonate [cytosol]

5. Psicoselysine transport via proton symport (periplasm) (PSCLYSt2pp)
   H+ [periplasm] + Psicoselysine [periplasm] => H+ [cytosol] + Psicoselysine [cytosol]

6. 3-(3-hydroxyphenyl)propionate transport via proton symport, reversible (periplasm) (HPPPNt2rpp)
   3-(3-hydroxy-phenyl)propionate [periplasm] + H+ [periplasm] <=> 3-(3-hydroxy-phenyl)propionate [cytosol] + H+ [cytosol]

7. D-sorbitol transport via PEP:Pyr PTS (periplasm) (SBTptspp)
   Phosphoenolpyruvate [cytosol] + D-Sorbitol [periplasm] => Pyruvate [cytosol] + D-Sorbitol 6-phosphate [cytosol]

8. 3-hydroxycinnamic acid transport via proton symport, reversible (periplasm) (HCINNMt2rpp)
   3-hydroxycinnamic acid [periplasm] + H+ [periplasm] <=> 3-hydroxycinnamic acid [cytosol] + H+ [cytosol]

9. Indole transport via proton symport, irreversible (periplasm) (INDOLEt2pp)
   H+ [cytosol] + Indole [cytosol] => H+ [periplasm] + Indole [periplasm]
   Genes: E2348C_RS02085